MNXR201264: reaction in the MetaNetX namespace

Reaction: 3beta-hydroxy-5-androstene-7,17-dione (MNXM1374881) + H(+) (MNXM1) + NADPH (MNXM738702) = NADP(+) (MNXM5) + 3beta,7alpha-dihydroxyandrost-5-en-17-one (MNXM91460)
Mass and charge balanced.
Compounds:
- 3beta-hydroxy-5-androstene-7,17-dione (MNXM1374881; chebi:183808), C19H26O3, charge 0, SMILES C[C@]12CC[C@H](O)CC1=CC(=O)[C@@H]1[C@@H]2CC[C@]2(C)C(=O)CC[C@@H]12
- H(+) (MNXM1; mnx:PROTON), H, charge 1, SMILES [H+]
- NADPH (MNXM738702; chebi:57783), C21H26N7O17P3, charge -4, SMILES NC(=O)C1=CN([C@@H]2O[C@H](COP(=O)([O-])OP(=O)([O-])OC[C@H]3O[C@@H](N4C=NC5=C4N=CN=C5N)[C@H](OP(=O)([O-])[O-])[C@@H]3O)[C@@H](O)[C@H]2O)C=CC1
- NADP(+) (MNXM5; chebi:58349), C21H25N7O17P3, charge -3, SMILES NC(=O)C1=CC=C[N+]([C@@H]2O[C@H](COP(=O)([O-])OP(=O)([O-])OC[C@H]3O[C@@H](N4C=NC5=C4N=CN=C5N)[C@H](OP(=O)([O-])[O-])[C@@H]3O)[C@@H](O)[C@H]2O)=C1
- 3beta,7alpha-dihydroxyandrost-5-en-17-one (MNXM91460; chebi:81471), C19H28O3, charge 0, SMILES C[C@]12CC[C@H](O)CC1=C[C@@H](O)[C@@H]1[C@@H]2CC[C@]2(C)C(=O)CC[C@@H]12

The same reaction in each source database:
- Rhea 69440: 3beta,7alpha-dihydroxyandrost-5-en-17-one + NADP(+) = 3beta-hydroxy-5-androstene-7,17-dione + NADPH + H(+)
